# compound 3 [PMID: 25408830]
Type: synthetic organic

Targets:
- bromodomain and PHD finger containing 1 [BRPF1] (binding; pIC50 4.3; human; PMID 25408830)
- bromodomain containing 4 [BRD4] (inhibitor, inhibition; pIC50 7.1; human; PMID 25408830)